Curated chemical-gene interactions, Comparative Toxicogenomics Database
Organism: Exorista sorbillans

The compound results in decreased activity of protein:
- ACHE (PMID 20797321)

Compound: dimethoxon (MeSH C002302)
